Organism: Wolbachia sp. subsp. Drosophila simulans (strain wRi)

Member: Bifunctional protein FolD, gene folD (WRi_003750), UniProt C0R2N7, EC 1.5.1.5, 3.5.4.9
  (6R)-5,10-methylene-5,6,7,8-tetrahydrofolate + NADP(+) = (6R)-5,10-methenyltetrahydrofolate + NADPH [RHEA:22812]
  (6R)-5,10-methenyltetrahydrofolate + H2O = (6R)-10-formyltetrahydrofolate + H(+) [RHEA:23700]
  Evidence for the pathway: by sequence model
Member: Serine hydroxymethyltransferase, gene glyA (WRi_010650), UniProt C0R4C7, EC 2.1.2.1
  (6R)-5,10-methylene-5,6,7,8-tetrahydrofolate + glycine + H2O = (6S)-5,6,7,8-tetrahydrofolate + L-serine [RHEA:15481]
  Cofactors: pyridoxal 5'-phosphate
  Location: Cytoplasm
  Evidence for the pathway: by sequence model

Pathway: tetrahydrofolate interconversion (one-carbon metabolism) in Wolbachia sp. subsp. Drosophila simulans (strain wRi).
